SynGO synapse annotation of Rps26
GO-CAM causal activity model. Organism: Mus musculus.
Rationale: Suppl. Table S1 row 3510. Experimental description: "In-depth protein profiling of the postsynaptic density from mouse hippocampus using data-independent acquisition proteomics."

Annotated activities:
1. activity of Rps26 [PMID 25211037]
   occurs in: synapse (part of hippocampal formation) [PMID 25211037]

Gene products: Rps26